Relations of Homo sapiens S100A7L2 in Comparative Toxicogenomics Database, through Pathway Commons

S100A7L2 is affected by benzo[a]pyrene [PMID 27901495]; ivermectin [PMID 32959892].